Pathway figure: De novo biosynthesis of various aromatic compounds derived from the SHK and aromatic amino acid biosynthesis pathway
Paper: Metabolic engineering of microorganisms for production of aromatic compounds. Damla Huccetogullari, et al. Microb Cell Fact. 2019;18:41. PMC6390333, F1
Text mining of the figure suggests these Homo sapiens genes: COMT, SMO, ADO, CS, PAH, DDC, TH, STS, PTS, FH

Caption: De novo biosynthesis of various aromatic compounds derived from the SHK and aromatic amino acid biosynthesis pathway. Abbreviations for metabolites: 4-HPPA: 4-hydroxyphenylpyruvate; AA: anthranilic acid; ABC: ATP-binding cassette transporter; l-ARA: l-arabinose; CHA: chorismate; CLB: cellobiose; DAHP: 3-deoxy-d-arabinoheptulosonate 7-phosphate; DHAP: dihydroxyacetone phosphate; DHQ: 3-dehydroquianate; DHS: 3-dehydroshikimate; E4P: erythrose 4-phosphate; EPSP: 5-enolpyruvyl-shikimate 3-phosphate; FBP: fructose 1,6-biphosphate; G3P: glyceraldehyde 3-phosphate; G6P: glucose 6-phosphate; GLC: glucose; GLY: glycerol; PCA: protocatechuic acid; PEP: phosphoenolpyruvate; l-PHE: l-phenylalanine; PP: pentose phosphate; PPA: phenylpyruvate; PTS: phosphotransferase system; PYR: pyruvate; S3P: shikimate-3-phosphate; SHK: shikimate; SMP: proton symporter; TCA: tricarboxylic acid; l-TRP: l-tryptophan; l-TYR: l-tyrosine; X5P: xylose 5-phosphate; XYL: xylose. Abbreviations for enzymes: 4ADCL: 4-amino-4-deoxychorismate lyase; 4-CL: 4-coumarate:CoA ligase; AAAH: aromatic amino acid hydroxylase; AAS: aromatic acetaldehyde synthase; AAT: aromatic amino acid transaminase; ACAR: aromatic carboxylic acid reductase; ADCS: aminodeoxychorismate synthase; ADH: alcohol dehydrogenase; AntABC: anthranilate 1,2-dioxygenase; AROE: shikimate dehydrogenase; AS: hydroquinone glucosyl transferase; BDC: 2,3-DHBA decarboxylase; C3H: p-coumarate 3-hydroxylase; C4H: cinnamic acid decarboxylase; CAR: carboxylic acid reductase; CCR: cinnamoyl-CoA reductase; CDO: catechol 1,2-dioxygenase; CHI: chalcone isomerase; CHS: chalcone synthase; Comt: caffeate O-methyltransferase; COMT: catechol-O-methyltransferase; CPR: cytochrome P450 reductase; CS: chorismate synthase; DAT: d-amino acid transferase; DBR: double bond reductase; DDC: l-DOPA decarboxylase; DHAPS: 3-deoxy-d-arabinoheptulosonate 7-phosphate synthase; DHQD: 3-dehydroquianate dehydratase; DHQS: 3-dehydroquianate synthase; DHS-DH: 3-dehydroshikimate dehydratase; Dmd: d-mandelate dehydrogenase; ECH: feruloyl-CoA hydratase/lyase; EntA: 2,3-dihydro-2,3-dihydroxybenzoate dehydrogenase; EntB: isochorismatase; EntC: isochorismate synthase; EntD: phosphopantetheinyl transferase; EPSPS: 5-enolpyruvyl-shikimate 3-phosphate synthase; ER: enoate reductase; F3H: flavanone 3-hydroxylase; F3′H: flavonoid 3-hydroxylase; F3′5′H: F3′5′H-encoded 3′,5′-hydroxylase; FCS: feruloyl-CoA synthetase; FDC: ferulate decarboxylase; FLDH: d-phenyllactate dehydrogenase; FLS: flavanol synthase; FMO: flavin-containing monooxygenase; FNS: flavone synthase; GT2: gallic acid glucosyltransferase; GTF: glucosyltransferase; HA-DH: hydroxyacyl-dehydrogenase; HmaS: l-4-hydroxymandelate synthase; Hmo: l-4-hydroxymandelate oxidase; HPAH: 4-hydroxyphenylacetate 3-hydroxylase; HpgAT: l-4-(hydroxyl)-phenylglycine aminotransferase; HpgT: l-4-hydroxyphenylglycine aminotransferase; ICS: isochorismate synthase; IDH: indole acetic acid dehydrogenase; IpdC: indole-3-pyruvic acid decarboxylase; IPL: isochorismate pyruvate lyase; d-LDH: d-lactate dehydrogenase; l-LDH: l-lactate dehydrogenase; MNX1: 4-hydroxybenzoate 1-hydroxylase; PABAS: p-aminobenzoate synthase; Pad: phenolic acid decarboxylase; PAD: phenylacrylate decarboxylase; PAL: phenylalanine ammonia lyase; PCD: protocatechuic acid 4,5-dioxygenase; PHBD: 4-hydroxybenzoate decarboxylase; PHBH: p-hydroxybenzoate hydroxylase; QAD: quinate dehydrogenase; RAS: rosmarinic acid synthase; SDC: salicylate decarboxylase; SK: shikimate kinase; SMO: salicylate monooxygenase; STS: stilbene synthase; T-5H: tryptamine 5-hydroxylase; TAL: tyrosine ammonia-lyase; TDC: tryptophan decarboxylase; Tnase: tryptophanase; TPH: tryptophan 5-hydroxylase; TPL: tyrosine phenol-lyase; TrpE: anthranilate synthase; TYDC: tyrosine decarboxylase; TYO: tyramine oxidase; UbiC: chorismate lyase; VioA: l-tryptophan oxidase; VioB: iminophenyl-pyruvate dimer synthase; VioC: violacein synthase; VioD: protoviolaceinate synthase; VioE: violacein biosynthesis protein. Continuous arrows show single enzymatic reactions, and dashed arrows show multiple enzymatic reactions
